Flame Retardants
Macoma balthica, Comparative Toxicogenomics Database, MeSH D005411

Effects on cell and tissue processes:
- Flame Retardants results in decreased nucleolus organization, in Gills, Micronuclei, Chromosome-Defective (PMID 19850360)
- Flame Retardants results in decreased nucleus, in Gills, Cell Nucleus (PMID 19850360)
- Flame Retardants results in increased positive regulation of cell death, in Gills, Cells (PMID 19850360)
